Variant: SMC5 mutation
KEGG variant 23137v1, Homo sapiens
Type: Loss of function
Gene: SMC5  structural maintenance of chromosomes protein 5

Variations
  mutations; OmimVar: 609386

Networks
  Double-strand break repair (nt06506)

Diseases
  Atelis syndrome (H02639)

References
  Grange LJ et al. Pathogenic variants in SLF2 and SMC5 cause segmented chromosomes and mosaic variegated hyperploidy. Nat Commun 13:6664 (2022) doi:10.1038/s41467-022-34349-8
